Regulated entity: PARP1
Type: protein
Organism: Homo sapiens
Identifier: P09874
Protein name: Poly [ADP-ribose] polymerase 1

Curated causal relations that act on it:
- DNA_damage (stimulus) up-regulates PARP1 (indirect).
  Evidence (PMID 17891139; Homo sapiens): We identify the major poly(ADP-ribosyl)ated sites of p53 by PARP-1 and find that PARP-1-mediated poly(ADP-ribosyl)ation blocks the interaction between p53 and the nuclear export receptor Crm1, resulting in nuclear accumulation of p53. These findings molecularly link PARP-1 and p53 in the DNA-damage response, providing the mechanism for how p53 accumulates in the nucleus in response to DNA damage. PARP-1 is super-activated by binding to damaged DNA, and poly(ADP-ribosyl)ates p53. Poly(ADP-ribosyl)ation probably induces a structural change that mask the NES, and thus Crm1 can no longer target p53 to the nuclear export machinery, resulting in accumulation of p53 in the nucleus.
- NAT10 (RNA cytidine acetyltransferase) stabilizes PARP1 by acetylation at Lys949 (PKGKHSVkGLGKTTP).
  Evidence (PMID 31616951; Homo sapiens, HEK-293 cell; done): MORC2 directly interacts with PARP1. MORC2 mediates the interaction between PARP1 and NAT10 and thereby promotes NAT10-mediated PARP1 acetylation at K949, which blocks CHFR-mediated ubiquitination and degradation of PARP1.
- ZNF365 (Protein ZNF365) up-regulates the activity of PARP1 by binding.
  Evidence (PMID 23966166; Homo sapiens): We identified ZNF365 as a necessary component of the HR repair pathway. ZNF365 interacts with PARP1 and tethers MRE11 to the nucleolytic resection sites for replication fork recovery
- CDK2 (Cyclin-dependent kinase 2) up-regulates the activity of PARP1 by phosphorylation.
  Evidence (PMID 22948662; Homo sapiens): CDK2 dependent activation of PARP-1 is required for hormonal gene regulation in breast cancer cells. Hormone dependent phosphorylation of PARP-1 by CDK2, within the catalytic domain, enhances its enzymatic capabilities.
- EGFR (Epidermal growth factor receptor) up-regulates the activity of PARP1 by phosphorylation.
  Evidence (PMID 30573522; Homo sapiens): EGFR and MET heterodimer interacts with and phosphorylates PARP1.
- ERK1/2 (protein family: MAPK3, MAPK1) up-regulates PARP1 by phosphorylation at Thr373 (AATPPPStASAPAAV), Ser372 (VAATPPPsTASAPAA).
  Evidence (PMID 16627622; Homo sapiens, neuron, brain): Parp1 phosphorylation by erk1/2 is required for maximal parp-1 activation after dna damage. S372a and t373a mutations impaired parp-1 activation.
- MAPK1 (Mitogen-activated protein kinase 1) up-regulates PARP1 by phosphorylation at Ser372 (VAATPPPsTASAPAA), Thr373 (AATPPPStASAPAAV).
  Evidence (PMID 16627622; Homo sapiens, neuron, brain): Parp1 phosphorylation by erk1/2 is required for maximal parp-1 activation after dna damage. S372a and t373a mutations impaired parp-1 activation.
- MET (Hepatocyte growth factor receptor) up-regulates the activity of PARP1 by phosphorylation at Tyr907 (MVSKSANyCHTSQGD).
  Evidence (PMID 26779812; Homo sapiens): Here we show that the receptor tyrosine kinase c-Met associates with and phosphorylates PARP1 at Tyr907 (PARP1 pTyr907 or pY907). To address whether c-Met activates PARP1, we exposed MDA-MB-231 cells expressing control shRNA or c-Met shRNA to H 2 O 2 and subjected them to a comet assay to evaluate the extent of DNA damage.
- PRKACA (cAMP-dependent protein kinase catalytic subunit alpha) up-regulates the activity of PARP1 by phosphorylation at Ser785 (LRGGSDDsSKDPIDV), Ser465 (FLQDVSAsTKSLQEL), Ser782 (YSLLRGGsDDSSKDP).
  Evidence (PMID 25069723; Homo sapiens, U-937 cell): In the presence of cAMP, recombinant PKA directly phosphorylated recombinant PARP1 on serines 465 (in the automodification domain) and 782 and 785 (both in the catalytic domain).
- FLT3 (Receptor-type tyrosine-protein kinase FLT3) increases the expression of PARP1 by transcriptional regulation (indirect).
  Evidence (PMID 21228325; Mus musculus): Interestingly, quantitative RT-PCR analysis demonstrated a 2-fold increase in PARP-1 expression. Western blotting analysis of protein nuclear extracts from FLT3/ITD B-cells confirmed that PARP1 was up-regulated, compared with wild-type controls
- 1038915-60-4 (chemical) down-regulates PARP1 by chemical inhibition.
  Evidence (Other; Homo sapiens; Selleck)
- 4-Iodo-3-nitrobenzamide (chemical) down-regulates PARP1 by chemical inhibition.
  Evidence (Other; Homo sapiens; Selleck)
- A-966492 (chemical) down-regulates PARP1 by chemical inhibition.
  Evidence (Other; Homo sapiens; Selleck)
- LSM-1988 (chemical) down-regulates PARP1 by chemical inhibition.
  Evidence (Other; Homo sapiens; Selleck)
- olaparib (chemical) down-regulates PARP1 by chemical inhibition.
  Evidence (Other; Homo sapiens; Selleck)
- veliparib (chemical) down-regulates PARP1 by chemical inhibition.
  Evidence (Other; Homo sapiens; Selleck)
- CASP3 (Caspase-3) down-regulates the activity of PARP1 by cleavage.
  Evidence (PMID 11907276; Mus musculus, L-929 cell): Caspase-3 cleaves parp-1. During cd95-mediated apoptosis proteolytic inactivation of parp-1 by caspases prevents atp depletion and thereby ensures the execution of the apoptotic process
- CASP7 (Caspase-7) down-regulates PARP1 by cleavage.
  Evidence (PMID 11058599; Homo sapiens): Caspase-7 cleaves parp;redundancy exists between the caspase-3 and -7 at the level of parp proteolysis.
- Caspase 3 complex (complex: CASP3) down-regulates the activity of PARP1 by cleavage.
  Evidence (PMID 11907276; Mus musculus, L-929 cell): Caspase-3 cleaves parp-1. During cd95-mediated apoptosis proteolytic inactivation of parp-1 by caspases prevents atp depletion and thereby ensures the execution of the apoptotic process
- Caspase 7 complex (complex: CASP7) down-regulates PARP1 by cleavage.
  Evidence (PMID 11058599; Homo sapiens): Caspase-7 cleaves parp;redundancy exists between the caspase-3 and -7 at the level of parp proteolysis.
- ATR (Serine/threonine-protein kinase ATR) down-regulates the activity of PARP1 by phosphorylation at Ser179 (FRPEYSAsQLKGFSL).
  Evidence (PMID 33811702; Homo sapiens, A-549 cell): Specifically, ATR binds to and phosphorylates PARP1 at Ser179 after the ionophore treatments. This site-specific phosphorylation inactivates PARP1, inhibiting ionophore-induced necrosis.
- ATR (Serine/threonine-protein kinase ATR) down-regulates PARP1 by phosphorylation at Ser179 (FRPEYSAsQLKGFSL).
  Evidence (PMID 33811702; Homo sapiens): Specifically, ATR binds to and phosphorylates PARP1 at Ser179 after the ionophore treatments. These data suggest that the phosphorylation of S179 is necessary and sufficient for ATR inhibition of PARP1 PARylation activity.
- CDK5 (Cyclin-dependent kinase 5) down-regulates the activity of PARP1 by phosphorylation at Ser786 (RGGSDDSsKDPIDVN), Ser785 (LRGGSDDsSKDPIDV), Ser782 (YSLLRGGsDDSSKDP).
  Evidence (PMID 21922195; in vitro): These results would suggest that the phosphorylation of PARP-1 via Cdk5's kinase activity is necessary for its persistence at damage sites.Based on these results and the recruitment data, we hypothesize that the phosphorylation of the PARP-1 protein by Cdk5 on one or more of the serines 782, 785, and 786 results in an attenuation of its ribosylating activity facilitating its persistence at the sites of DNA damage.
- PRKCD (Protein kinase C delta type) down-regulates the activity of PARP1 by phosphorylation.
  Evidence (PMID 27198223; Homo sapiens): Interestingly, comparable experiments with the Ca 2+ -independent PKCδ isoform revealed that PKCδ phosphorylates ARTD1 at the N-terminus (amino acids 1–214) and phosphorylation of ARTD1 by PKCδ inhibited DNA-induced PAR formation by ARTD1 in vitro (Supplementary Figure S6A and S6B), suggesting that the observed stimulatory effect of the PKCi on PAR formation might be due to inhibition of ARTD1 by PKCδ.
- PRKDC (DNA-dependent protein kinase catalytic subunit) down-regulates the activity of PARP1 by phosphorylation.
  Evidence (PMID 22504299; Homo sapiens): Therefore, through its interaction with Ku70/80 in the presence of dsDNA , DNA-PK phosphorylated PARP-1 at its catalytic CTD.
- CHFR (E3 ubiquitin-protein ligase CHFR) destabilizes PARP1 by polyubiquitination.
  Evidence (PMID 23268447; Homo sapiens, HCT-116 cell): Here, we show that checkpoint with Forkhead-associated (FHA) and RING finger domain protein (CHFR), an E3 ubiquitin ligase, is recruited to DSBs by poly(ADP-ribose) (PAR). Moreover, CHFR ubiquitinates PAR polymerase 1 (PARP1) and regulates chromatin-associated PARP1 in vivo. Moreover, the poly-ubiquitin chain on PARP1 could be recognized by both anti-K48 and K63-linked poly-ubiquitin chain antibodies, suggesting that CHFR mediates a mixed poly-ubiquitin chain linkage on PARP1. With MG132 treatment, ubiquitinated PARP1 was significantly accumulated (Figure 4D), suggesting that the ubiquitination of PARP1 is likely involved in protein degradation. Consistently, we found that following DNA damage, PARP1 quickly dissociated from the chromatin in the wild-type cells (Figure 4F). However, in the Chfr−/− cells, the dissociation of PARP1 from the chromatin was significantly delayed.
- PHRF1 (PHD and RING finger domain-containing protein 1) destabilizes PARP1 by ubiquitination.
  Evidence (PMID 25855964; Homo sapiens): Furthermore, PHRF1 mediates PARP1 polyubiquitination for proteasomal degradation.
- RNF144A (E3 ubiquitin-protein ligase RNF144A) destabilizes PARP1 by ubiquitination.
  Evidence (PMID 29212245; Homo sapiens): As RNF144A is a newly characterized E3 ubiquitin ligase , ], we next investigated whether RNF144A could promote PARP1 ubiquitination. RNF144A promotes the proteasomal degradation of PARP1.